# Tilisolol
KEGG drug group DG01322

## Class
Cardiovascular agent
DG01466  Adrenergic receptor antagonist
DG01464  beta-Adrenergic receptor antagonist (Beta blocker)

## Members
D08598  Tilisolol (INN)
D01795  Tilisolol hydrochloride (JAN)
